MNXR159707: 3 deoxy D manno octulosonic acid transferase III LPS core biosynthesis minimal

Reaction: Inner-core-oligosaccharide-lipid-A-E-coli min (MNXM1093227) + CMP (MNXM1103302) = inner core oligosaccharide-lipid A (MNXM56168) + CMP-3-deoxy-D-manno-octulosonate (MNXM737872)
Not balanced or not checked.
Compounds:
- Inner-core-oligosaccharide-lipid-A-E-coli min (MNXM1093227; biggM:icolipamin)
- CMP (MNXM1103302; chebi:60377), C9H12N3O8P, charge -2, SMILES NC1=NC(=O)N([C@@H]2O[C@H](COP(=O)([O-])[O-])[C@@H](O)[C@H]2O)C=C1
- inner core oligosaccharide-lipid A (MNXM56168; metacycM:CPD0-2238), C131H231N2O60P3, charge -8, SMILES CCCCCCCCCCCCCC(=O)O[C@H](CCCCCCCCCCC)CC(=O)O[C@@H]1[C@@H](NC(=O)C[C@@H](CCCCCCCCCCC)OC(=O)CCCCCCCCCCC)[C@H](OC[C@H]2O[C@H](OP(=O)([O-])[O-])[C@H](NC(=O)C[C@H](O)CCCCCCCCCCC)[C@@H](OC(=O)C[C@H](O)CCCCCCCCCCC)[C@@H]2O)O[C@H](CO[C@]2(C(=O)[O-])C[C@@H](O[C@]3(C(=O)[O-])C[C@@H](O)[C@@H](O)[C@@H]([C@H](O)CO)O3)[C@@H](O[C@H]3O[C@H]([C@@H](O)CO)[C@@H](O)[C@H](O[C@@H]4O[C@H]([C@H](O)CO[C@H]5O[C@H]([C@@H](O)CO)[C@@H](O)[C@H](O)[C@@H]5O)[C@@H](OP(=O)([O-])[O-])[C@H](O)[C@@H]4O)[C@@H]3O)[C@@H]([C@H](O)CO)O2)[C@H]1OP(=O)([O-])[O-]
- CMP-3-deoxy-D-manno-octulosonate (MNXM737872; biggM:ckdo), C17H24N3O15P, charge -2, SMILES NC1=NC(=O)N(C2OC(COP(=O)([O-])OC3(C(=O)[O-])CC(O)C(O)C(C(O)CO)O3)C(O)C2O)C=C1

The same reaction in each source database:
- BiGG MOAT3Cmin (3 deoxy D manno octulosonic acid transferase III LPS core biosynthesis minimal): CMP C9H12N3O8P + H+ + Inner-core-oligosaccharide-lipid-A-E-coli min = CMP-3-deoxy-D-manno-octulosonate + Heptosyl-phospho-heptosyl-heptosyl-kdo2-lipidA
